Caption: Major pathways that consume NAD+. Shown are (A) the poly ADP ribosylase reaction; (B) the sirtuin-catalyzed deacetylation reaction; (C) the CD38 NAD+ degradation pathway; (D) the NAD kinase pathway converting NAD+ to NADP+. All the shown pathways or reactions use NAD+ as the respective enzyme’s substrate.
Paper: NADH/NAD+ Redox Imbalance and Diabetic Kidney Disease. Liang-Jun Yan. Biomolecules. 2021 May;11(5):730. PMC8153586, F3
Pathway figure: NADH/NAD+ Redox Imbalance and Diabetic Kidney Disease
